Reaction: (E)-feruloyl-CoA (MNXM1369395) + H2O (WATER) = 3-hydroxy-3-(4-hydroxy-3-methoxyphenyl)propanoyl-CoA (MNXM2077)
Mass and charge balanced.
Compounds:
- (E)-feruloyl-CoA (MNXM1369395; chebi:87305), C31H40N7O19P3S, charge -4, SMILES COC1=CC(/C=C/C(=O)SCCNC(=O)CCNC(=O)[C@H](O)C(C)(C)COP(=O)([O-])OP(=O)([O-])OC[C@H]2O[C@@H](N3C=NC4=C3N=CN=C4N)[C@H](O)[C@@H]2OP(=O)([O-])[O-])=CC=C1O
- H2O (WATER; mnx:WATER), H2O, charge 0, SMILES [H]O[H]
- 3-hydroxy-3-(4-hydroxy-3-methoxyphenyl)propanoyl-CoA (MNXM2077; chebi:58004), C31H42N7O20P3S, charge -4, SMILES COC1=CC(C(O)CC(=O)SCCNC(=O)CCNC(=O)[C@H](O)C(C)(C)COP(=O)([O-])OP(=O)([O-])OC[C@H]2O[C@@H](N3C=NC4=C3N=CN=C4N)[C@H](O)[C@@H]2OP(=O)([O-])[O-])=CC=C1O

The same reaction in each source database:
- KEGG: Feruloyl-CoA + H2O <=> 4-Hydroxy-3-methoxyphenyl-beta-hydroxypropanoyl-CoA
- MetaCyc: feruloyl-CoA + H2O => 3-hydroxy-3-(4-hydroxy-3-methoxyphenyl)propanoyl-CoA
- Rhea: (E)-feruloyl-CoA + H2O = 3-hydroxy-3-(4-hydroxy-3-methoxyphenyl)propanoyl-CoA
- ModelSEED: H2O + Feruloyl-CoA = 4-Hydroxy-3-methoxyphenyl-beta-hydroxypropionyl-CoA

Names: feruloyl-CoA hydro-lyase/vanillin-lyase (acetyl-CoA-forming); trans-feruloyl-CoA hydro-lyase; 4-Hydroxy-3-methoxyphenyl-beta-hydroxypropionyl-CoA hydro-lyase (feruloyl-CoA-forming); R05772; trans-feruloyl-CoA hydratase; trans-feruloyl-coa hydratase; feruloyl-CoA hydratase/lyase
EC numbers: 4.1.2.61 (feruloyl-CoA hydratase/lyase); 4.2.1.101 (Transferred entry: 4.1.2.61)
Source identifiers: KEGG R05772, MetaCyc 4.2.1.101-RXN, Rhea 14517, ModelSEED rxn04024
MetaNetX MNXR109826
